Decitabine (part 1 of 6)
Homo sapiens, Comparative Toxicogenomics Database, MeSH D000077209

Decitabine affects the expression of mRNA:
- A4GALT, AARS1, ABCG1, ABHD5, ABTB1, ACACA, ACAD11, ACAT2, ACCS, ACOT13, ACOX2, ACSF2, ACTA2, ADA, ADAM19, ADAMTS8, ADCK2, ADGRG1, ADGRG2, ADI1, ADM, ADM2, AFAP1L2, AGAP1, AHNAK, AHNAK2, AIG1, AIPL1, AK2, AK4, AKAP7, ALAD, ALS2, AMHR2, ANG, ANGPTL4, ANKDD1A, ANKMY2, ANKRD13C-DT, ANKRD24, ANOS1, ANXA1, AP1S2, AP3M2, APBA3, APH1B, APLNR, APOC1, ARHGAP9, ARHGEF2, ARHGEF6, ARL6IP5, ARL9, ARRB1, ARRDC2, ASGR1, ASMTL, ASS1, ASTN2, ATF3, ATF5, ATP11C, ATP1A2, ATP2B4, ATP5IF1, ATP6V1E2, ATXN3, AXL, AZIN2, B2M, B3GAT1, BACC1, BAG3, BAIAP2L1, BBS2, BBS9, BCAN, BCL6, BEST1, BGN, BHLHE40, BID, BLVRB, BNC2, BNIP3, BORA, BRINP1, BTG3, BUB1, BUB1B, C11orf96, C1orf53, C1orf54, C1QL4, C1QTNF6, C5, C6orf141, CA4, CABLES1, CACNB3, CACNG6, CAMK2N1, CAMLG, CAMTA1, CAND2, CAPN11, CASTOR1, CBR4, CCDC136, CCDC167, CCDC28B, CCN2, CCNB1IP1, CCNDBP1, CCNO, CCR7, CD27-AS1, CD44, CD52, CD70, CDC42EP5, CDCA2, CDCA3, CDKN1A, CDKN3, CEACAM1, CEBPB, CENATAC, CENPU, CETN3, CFAP95, CFD, CFDP1, CHCHD3, CHD3, CHRAC1, CLCNKA, CLDN10, CLDN23, CLIC6, CLIP3, CMBL, CMKLR2, CNN1, CNTFR, CNTNAP1, COA1, COL11A1, COL13A1, COL1A1 (PMID 23300844)
- COMMD3, COQ10A, CPNE1, CRABP1, CRABP2, CREB5, CREBRF, CRELD1, CSE1L, CSPG4, CTHRC1, CTSL, CYB561D1, CYCS, CYP20A1, CYP26A1, CYP26B1, CYP4F22, CYSTM1, CYTOR, DANCR, DBNDD2, DCXR, DDB2, DDIT3, DDX23, DDX25, DDX28, DDX46, DDX50, DEF8, DEPDC1B, DEPP1, DET1, DFFA, DHCR24, DHRS4-AS1, DIAPH2, DKK3, DLAT, DLGAP5, DLK1, DLL1, DLL3, DNAJB2, DNAJC27, DNASE2, DPAGT1, DRAM1, DUSP10, DUSP13B, DUSP22, DUSP3, DUSP5, DYNC2LI1, DYNLT5, EBI3, ECHDC2, EEF1A2, EFEMP2, EFHD1, EFNA1, EFNB3, EFR3B, EGR1, ELF3, ELF4, EMC8, EMG1, EML3, EMP3, ENO2, ENO3, ENSA, ERC1, ERMP1, ERVK-6, EXOSC5, F12, FABP3, FAM107A, FAM120B, FAM131A, FAM162B, FAM167A, FAM181B, FAM43B, FANCC, FARS2, FAXDC2, FBLN2, FBXL20, FBXO22, FCER2, FDFT1, FERMT1, FGD5, FILIP1, FNDC5, FNIP1, FOXD2, FOXI2, FOXO4, FRMD8, FUCA1, FXYD5, FXYD6, GABPB1, GADD45A, GADD45B, GALT, GARIN1B, GATA5, GDF3, GEMIN8, GET1, GLIPR1L1, GNG7, GPC4, GPC6, GPER1, GPM6B, GPX1, GRHL3, GSTA4, GSTO1, GSTO2, GTF2E2, H2BC5, HCFC1R1, HCP5, HDDC3, HDHD3, HELZ2, HERC5, HES4, HESX1, HEXB, HEY2, HINT2, HMGB1, HMGB2, HMGCR, HMGN2, HNRNPA2B1, HORMAD1, HRC, HRK, HSD17B14, HSPA12A (PMID 23300844)
- HSPB8, HSPBAP1, HTR3A, ID3, IDE, IDI1, IDO1, IFI27L2, IFI6, IFITM1, IFITM2, IFNLR1, IFT25, IGSF11, IGSF3, IL10RB, IL11RA, IL20RB, IL27RA, IL32, ING1, INHBE, INKA2, INPP1, INPP5D, INPP5J, IRX3, IRX6, ISG15, ISG20, ISYNA1, ITGA3, ITGA5, ITGAX, NMRK2, ITGB5, ITPR3, JUN, KANK4, KBTBD7, KCNA5, KCND2, KCNJ4, KCNJ8, KDELR3, KIAA0930, KIF11, KIFAP3, KLF2, KLF6, KLF9, KLHDC8B, KLHL12, KLHL24, KLHL36, KLHL5, KLHL7, KLK6, KPNA2, KYAT1, LACTB, LAD1, LAG3, LAMA5, LAMTOR2, LANCL2, LAPTM4B, LARP6, LCAT, LCMT2, LDHD, LEFTY1, LFNG, LGALS1, LGI1, LHX2, LINC00173, LINC00623, LIX1L, LMO2, LRRC26, LRRC28, LRRC42, LRRC58, LTA4H, LTBP4, LYPD1, LYPLAL1, LZTS1, MAN2B2, MANBA, MAOA, MAP1LC3A, MAP1LC3C, MAP3K6, MAP3K8, MAP4K1, MAP4K2, MAP7, MBNL3, MCOLN2, MED27, MEIOB, MERTK, METTL17, METTL25, MFNG, MGAT3, MGAT4C, MGST2, MICA, MIF4GD, MILIP, MKNK1, MKNK2, MLKL, MLXIPL, MMD, MOB3C, MOSPD2, MPZL2, MRI1, MSMO1, MSRA, MT1A, MT1F, MT1H, MT1IP, MT2A, MTFR1, MTHFD1, MTHFD1L, MTIF3, MTMR11, MTURN, MXI1, MYH11, MYL6B, MYPOP, MYRFL, N4BP2L1, NAGPA, NDEL1, NDFIP2, NDNF, NDRG1, NDRG4, NECTIN1, NELL2, NFE2 (PMID 23300844)
- NFIL3, NFKB1, NFKBIZ, NHLRC3, NKD2, NMRK1, NOD1, NPC2, NPRL2, NPTX1, NPTX2, NR1H3, NRN1L, NSUN7, NT5DC3, NTF3, NUB1, NUDT14, NUDT18, NUDT7, NYNRIN, OCEL1, OCIAD2, ODAD3, OLIG2, OMA1, OPRL1, OPTN, OR2A9P, OSBP2, OSBPL10, OSBPL2, OSBPL6, OTOF, P4HA2, PACSIN2, PALLD, PALS2, PAMR1, PAPLN, PAQR3, PCK2, PDE4B, PDGFRA, PDLIM1, PDLIM3, PDYN, PEF1, PFAS, PFKFB4, PHPT1, PHYH, PIGW, PINK1, PKD1L2, PKDCC, PKIG, PLA2G2A, PLAAT3, PLAAT4, PLAU, PLCG2, PLEKHA2, PLEKHB1, PLEKHG4, PLIN2, PLIN3, PMAIP1, PMEL, PMM1, PMP22, PNCK, PNKD, PNMA2, PNMA8A, POLDIP2, POLR2L, POLR3B, POLR3GL, PPARG, PPIC, PPP1R11, PPP1R14A, PPP1R15A, PPP1R18, PPP2R2B, PPP3CC, PRDM1, PRDX5, PRKCB, PRKCD, PROCR, PROS1, PRPH, PRR13, PRR5L, PSMD12, PSME1, PTGR1, PTGS1, PTPDC1, PTTG1, PYROXD1, PYY, RAB11FIP1, RAB23, RAB3IL1, RAB7A, RALB, RAPGEFL1, RASD2, RASGRP2, RASL10A, RASL11B, RASL12, RBM15B, RBPJ, RCAN1, RCCD1, RDM1, REEP6, RENBP, RFESD, RGCC, RGL1, RGS10, RGS20, RHOC, RHOU, RILPL1, RIMS3, RIPOR1, RIPPLY3, RIT2, RND2, RNF14, RNF39, RNU4-2, RNVU1-18, RNVU1-7, RPL23AP53, RPL29, RPP25L, RPS27L, RPS6KA2, RPUSD3, RRAGD, RRAS, RRAS2, RRP12 (PMID 23300844)
- RUNX3, S100A10, S100A11, S100A13, S100A4, S1PR5, SAMM50, SAPCD2, SCARA5, SCARB2, SCG2, SCNN1A, SCRN1, SDHAF4, SEC22A, SECISBP2, SECISBP2L, SEPHS1, SEPHS2, SEPTIN3, SEPTIN4, SERTAD1, SERTAD4, SESN1, SETD1A, SETDB2, SGSM1, SH2D3C, SHD, SHE, SHFL, SHISA2, SHISA3, SIDT2, SIL1, SIPA1L2, SIRT4, SKIL, SLC13A3, SLC13A5, SLC16A3, SLC22A3, SLC27A1, SLC29A4P1, SLC30A1, SLC35A1, SLC3A2, SLC67A1, SLC7A10, SLC7A14, SLC7A5, SLC8A2, SMAGP, SMARCAL1, SMCO4, SMIM14, SMUG1, SMYD3, SNAP91, SNCA, SNORD3A, SNORD3C, SOCS2, SORBS3, SOX11, SOX18, SOX21, SPATA17, SPATA18, SPATA20, SPATA7, SPIDR, SPINT2, SPOCD1, SQSTM1, SRPX, SSH3, SSPOP, STAG1, STARD8, STC2, STK11IP, STMN2, STMN4, STX3, SUGP2, SULF2, SULT2B1, SUMF2, SUPT4H1, SWT1, SYNCRIP, SYNGR1, SYT13, SYT7, TAC3, TACC1, TAGLN, TAGLN3, TAP1, TARDBP, TCEA2, TCEAL2, TCERG1L, TCF4, TDRD3, TDRD5, TDRD7, TFAP2C, THBS4, TIE1, TIMM23, TIMP4, TINF2, TJP2, TJP3, TLCD5, TM2D1, TM4SF18, TMC6, TMED3, TMEM132D, TMEM144, TMEM208, TMEM222, TMEM31, TMEM35B, TMEM42, TMEM44, TMEM54, TMEM91, TMT1A, TNC, TNFRSF10B, TNFRSF1B, TNNI3, TOP2A, TOX2, TOX3, TP53TG3, TPD52L1, TPM3, TPP1, TRAF3IP2, TRIB3, TRIM22, TRIM4, TRIM68, TRMT5, TSC1 (PMID 23300844)
- TSC22D3, TSPAN31, TSPAN7, TSPO, TTC23, TTC3, TUBG1, TUBG2, TWNK, TXNIP, TYMS, UBE2L6, UGP2, UPK1A, UQCC2, VASH1, VAT1L, VCAN, VWF, WDR33, WDR54, WDSUB1, WFDC2, WLS, XRCC5, YPEL5, ZBTB34, ZBTB46, ZC3H4, ZCCHC12, ZDHHC16, ZDHHC19, ZFAND2B, ZMAT3, ZMYM6, ZNF197, NOAZFP, ZNF337, ZNF34, ZNF467, ZNF597, ZNF702P, ZNF792, ZNF823, ZNF827, ZSCAN2 (PMID 23300844)
- ACP5, ADRA2A, AEBP1, B3GALNT1, BST2, CCR4, CD69, CDH8, CDKN1C, CPEB1, CXCR4, CYP1B1, DCLK1, DDX43, DNAJC15, DPP4, DUSP6, EPB41, F2RL1, FKBP1B, FOS, GABARAPL1, GDF15, GPR34, GPRC5B, HAS2, HOXB13, HPS1, IFT74, IL24, IL4R, KCNJ13, LRRC2, LXN, MDM2, MFAP2, MMP1, MYLK, NEFH, NIPSNAP1, PCSK1, PDE4DIP, PEG10, PLD1, PLEKHF1, PPM1H, PRG1, PTGS2, QPCT, RAC2, RALGDS, RUVBL1, SAT1, SATB1, SDC2, SELENOP, SLC16A4, SMARCA1, SSX2, SYK, TNFSF13, TNNT1, TPM2, TTBK2, VAMP8, WFDC1 (PMID 17145863)
- ADRB2, ALDH1A3, BNC1, CCNA1, CDH1, CDKN2A, CTSZ, IRX4, LOX, MAF, NRCAM, PHLDA1 (PMID 17194187)
- MAGEA1, MAGEA3, MAGEA6, MAGEA9B, SSX1, SSX4, SYCP1 (PMID 18240144)
- CNTN2, CTAG1B, MAGEA10, MAGEA12, MAGEA4 (PMID 18791715)
- ALDH1A1, HYAL1, NES, S100P (PMID 25922126)
- HPSE, RASSF1, TGFB1, VEGFA (PMID 18320071)
- ITGAM, S100A8, S100A9 (PMID 18460780)
- ABCG2, VHL (PMID 16954373)
- APAF1, DAPK1 (PMID 17133271)
- CADM1, EPB41L3 (PMID 17260099)
- DACT3, SFRP1 (PMID 18538736)
- DSC3, SERPINB5 (PMID 16799634)
- JUNB, TSP1 (PMID 16505122)
- MIR126, MIR222 (PMID 32006662)
- CDKN2B (PMID 16882708)
- CST6 (PMID 17043665)
- DNMT3B (PMID 18544619)
- EPCAM (PMID 16624485)
- FUT3 (PMID 16427187)
- FYN (PMID 18337055)
- GJA1 (PMID 17306607)
- MAGEA9 (PMID 17290406)
- NKX2-1 (PMID 18852534)
- PAX4 (PMID 16701883)
- PRDM2 (PMID 17103461)
- RASSF2 (PMID 17013896)
- RECK (PMID 17233834)
- RRAD (PMID 17195088)
- S100A2 (PMID 17200013)
- SEMG1 (PMID 18468680)
- TERT (PMID 18045574)
- TUBB3 (PMID 18497984)

Decitabine results in increased expression of mRNA:
- ADRA2A, ALDH2, ANPEP, AP1S2, APOBEC3F, ARHGEF10, BRF2, C1RL, CAMTA2, CD24, CD4, CDKN1C, CLCF1, COL14A1, CPA3, CPLANE2, CROCC, CTSH, DAZL, DCHS1, DHRS9, DIP2C, DLK1, EPHX1, EPO, ERG, FAM111A, FAM149B1, FAM8A1, FCER1G, FSTL1, FTH1, GABARAPL1, GABARAPL3, GGT1, GPX3, GTPBP1, H2AC18, HOXA9, HSPA6, ID1, ID2, ID3, INAVA, INSIG2, KRCC1, LARP7, LGALS3, LIMS1, LPXN, LRCH4, LST1, LYZ, MORC3, MS4A3, MTRF1L, MYO1F, NQO1, NXT2, P4HA2, PJA1, PKD2, PLP2, PRDX2, PRG2, PSTPIP1, PXDC1, RAB13, RDX, RGS12, S100A4, S100A6, S100A9, S100P, SASH3, SELL, SERPINA1, SLA, SLC16A3, SLC43A3, SMAD7, SNX10, SPHK1, SQOR, SRGN, SSBP2, SWAP70, TAF9B, TGFB1I1, THUMPD1, TMEM212, TMT1A, TRIM8, TXNIP, UCHL1, VIM (PMID 19194470)
- ADAMDEC1, ANGPT2, ATF3, CA12, CCL20, CCN2, CCR2, CFAP251, CITED1, COL17A1, COL8A2, CST6, CTCFL, CXCL8, DLX2, DMRTB1, DNAJA4, DNAJB3P, DOK1, DSPP, EGR1, ELAVL3, ESAM, FOSL1, GABRG2, GOT1L1, HELB, HVCN1, IFI27, KCNIP4, LOXL4, MAEL, MAGEA10, MAGEA12, MAGEA2B, MAGEA8, MAGEA9, MT1M, NDN, NETO1, NMB, NPAS4, OAS2, PAGE2, PAGE2B, PAGE5, PDGFRB, PFKFB3, PHLDA2, QPCT, RAG1, REC8, SLC9A3, SOHLH2, SP110, SPANXA1, SPANXD, SSX6P, SSX8P, TGFBI, TM4SF19, TRIM22, TRIM43, TSPYL6, TUBB2B, ZNF157, ZNF229, ZSCAN4 (PMID 21856257)
- ALDH1A3, ANXA5, AREG, BDNF, BMP7, CAV1, CDH2, CDKN2A, CDKN2D, CHFR, CLDN3, CST7, CTSL, EBI3, EEF1A2, EPHX3, F2R, FADS1, FCGBP, FILIP1, FSD1, FST, FYN, GREM1, ICAM2, ID4, IGFBP3, IGFBP7, IL6R, IRS2, KISS1, KISS1R, MARK1, MBD3L2, MIA, MLF1, MSX1, MTSS1, MX1, NOS3, NT5E, PAX6, PLAGL1, PLAU, PLIN2, PPIC, PYCARD, RBP1, RBP4, RGS2, RORA, RUNX3, SCRN1, SERPINB2, SERPINE1, SNAI1, SPRR2A, SPZ1, TBX3, TFAP2C, THBD, TIMP3, TNFSF9, ULBP2, WIF1, ZNF177, ZNF559 (PMID 16367923)
- AGPAT2, ALDOC, ANGPTL4, AP1S1, APLP2, ARL4D, BAK1, CARHSP1, DOK4, EIF4G1, ENO1, FOSL2, GAPDH, HNRNPF, IGFBP6, KAT5, KDM5C, KRT5, LOX, LRRC23, MAN1B1, MBD3, MECR, MRPS18A, NCS1, NDRG1, NIPSNAP1, NKX2-8, NRBP1, NUBP2, PCYT2, PDK2, PLPP2, PRKAG1, RAB5C, RANGAP1, RARG, RRP7A, RXRB, SCAND1, SLC12A4, SLC6A8, SNRNP70, TRIM23, UBAC1, UBXN6, XAB2 (PMID 17908484)
- ABCC5, ACADVL, ANOS1, CCK, CD14, DUSP6, DYNLL1, EGFR, GCH1, GET1, GLDC, HSPA8, IFITM3, KCNJ8, MEF2C, MT1X, MT2A, MTMR6, NTRK2, S100A10, SDC4, SHC1, SNCA, SOX9 (PMID 19151715)
- CRISP2, CTAG2, FATE1, FMR1NB, GAGE4, GAGE7, MAGEA1, MAGEA3, MAGEA4, MAGEB2, NXF2, SSX1, SSX2, SSX4, XAGE1B (PMID 19401350)
- DKK1, ERRFI1, IL24, IRF1, IRF7, KCNN4, LIF, MAP2K1, DUSP6, PIK3CG, PMP22, RELB, S100A2, S100A3, S100A5 (PMID 17785578)
- ADCYAP1, DKK2, EN1, GATA2, HOXA11, HS3ST2, HTR1B, NRROS, PRDM12, SALL1, SPHKAP (PMID 27901495)
- ERCC6, MLH3, MSH4, MSH6, OGG1, PMS2 (PMID 22082530)
- GTPBP2, LAMP3, NCK1, PELI1, PIM1, SLC16A1 (PMID 20678512)
- ABCC1, ABCC2, ABCC3, FPGS, SLC19A1 (PMID 11509559)
- CSNK2A1, CSNK2A2, ETS1, NFKB1, SP1 (PMID 19027835)
- MIR122, MIR145, MIR182, MIR198, MIR99A (PMID 17621267)
- PLK2, PPM1D, RIN1, SOX15, TLR4 (PMID 23300844)
- AHRR, BCL2, CYP1A1, PGR (PMID 21515334)
- AR, KLK3, NKX3-1, PMEPA1 (PMID 18174752)
- CDX1, CEACAM6, CLDN2, LCT (PMID 18845559)
- ABCB1, MIR135B, MIR196B (PMID 27570640)
- CASP6, DAPK2, DAPK3 (PMID 19037991)
- CASZ1, PIK3CD, RBP7 (PMID 17940511)
- CDH1, GSTP1, RASSF1 (PMID 16613325)
- CLU, SFRP1, TGFB1 (PMID 19234609)
- CNR1, CNR2, OPRM1 (PMID 22262103)
- SLC22A11, SLC22A4, SLC22A5 (PMID 28597291)
- COL1A1, COL1A2 (PMID 19424577)
- CXCL14, CXCL5 (PMID 20562917)
- DCC, MBD1 (PMID 19329758)
- DNMT1, IER3 (PMID 19117987)
- IL13RA1, SSX3 (PMID 20381863)
- MLH1, MSH2 (PMID 19032668)
- NDUFS8, PRDX5 (PMID 20231622)
- NFKBIA, PPARG (PMID 16763620)
- NR1I2, SLCO2A1 (PMID 23137910)
- RHOXF1, RHOXF2 (PMID 19679824)
- SFRP2, SFRP5 (PMID 19387464)
- ACSL3 (PMID 19221603)
- ADAMTS1 (PMID 19027488)
- ALX4 (PMID 24037716)
- APAF1 (PMID 15972851)
- ARHGAP45 (PMID 19096014)
- BCL2L11 (PMID 19403302)
- BNIP3 (PMID 15942716)
- BTG3 (PMID 19221000)
- CASP8 (PMID 19214542)
- CCND1 (PMID 22534328)
- CDKN1A (PMID 16043219)
- CDKN2B (PMID 17679729)
- CDX2 (PMID 16990345)
- CHD8 (PMID 25499215)
- CIDEA (PMID 18033804)
- CPXM1 (PMID 37958445)
- CTAG1B (PMID 19030781)
- CXCL12 (PMID 19289100)
- CYGB (PMID 25781201)
- CYP1A2 (PMID 19274061)
- DAPK1 (PMID 15924153)
- DIO3 (PMID 34166751)
- DPYD (PMID 17612628)
- EGFL7 (PMID 32006662)
- EPHA1 (PMID 19277044)
- ESR1 (PMID 18701604)
- ESR2 (PMID 17625110)
- GADD45A (PMID 19190346)
- GDF10 (PMID 18949431)
- GSTM2 (PMID 19900515)
- GSTO1 (PMID 24998975)
- HIC1 (PMID 19440673)
- HLA-G (PMID 17949227)
- HOXD3 (PMID 19283074)
- HSD11B2 (PMID 15489962)
- HTRA1 (PMID 36861143)
- IL6 (PMID 18025290)
- IL6ST (PMID 19223499)
- JUP (PMID 16887905)
- KCNJ15 (PMID 39725264)
- KEAP1 (PMID 20124447)
- LEP (PMID 17502362)
- LIN28A (PMID 26910839)
- LOXL2 (PMID 19330836)
- MAL (PMID 19208741)
- MGMT (PMID 15657354)
- MIR34B (PMID 22113133)
- MT3 (PMID 21170156)
- MUC4 (PMID 19127263)
- MYC (PMID 18045574)
- MYL7 (PMID 18989703)
- NKX2-1 (PMID 19506552)
- NNAT (PMID 17762496)
- PHOX2B (PMID 17690560)
- PLA2G2A (PMID 18320072)
- PLA2R1 (PMID 18953428)
- PROX1 (PMID 17415710)
- PTEN (PMID 21170675)
- PTPN6 (PMID 17343198)
- RAB6C (PMID 18992151)
- RAP1GAP (PMID 19147557)
- RARB (PMID 15959780)
- ROS1 (PMID 19276365)
- RRM2B (PMID 19010910)
- SCG5 (PMID 17334394)
- SCGB3A1 (PMID 19442645)
- SERPINB5 (PMID 18060631)
- SHANK3 (PMID 17419801)
- SLC25A1 (PMID 18706393)
- SLC5A5 (PMID 17967635)
- SLIT2 (PMID 19100240)
- SOCS1 (PMID 19551406)
- SOD2 (PMID 17965603)
- SOX17 (PMID 18413743)
- SOX30 (PMID 25435374)
- SPARC (PMID 17397030)
- TFAP2A (PMID 16204029)
- TFPI2 (PMID 19435926)
- TH (PMID 23441691)
- TKTL1 (PMID 17194187)
- TNFSF10 (PMID 17283156)
- TP53 (PMID 16025287)
- UGT1A1 (PMID 23401472)
- XAF1 (PMID 15843754)
- XAGE1A (PMID 19531572)
- YY2 (PMID 19026728)

Decitabine results in decreased expression of mRNA:
- ABHD18, ALDH6A1, AMH, BAG2, BIRC5, BSN, C3orf62, CAPN5, CCDC18, CCNF, CDC25C, CENPF, CEP57, CNTRL, ENOX1, FZD7, GLI2, GPR162, HAUS6, HMGB1, LMNB1, LZTFL1, MET, MSI1, MYO18A, NEDD4L, NEK2, NFIX, NR2F1, NRTN, NUMA1, NXPH4, OLA1, PABPC3, PTPN9, RAPGEFL1, REEP3, RPSA, RTN3, SAMD5, SH3RF2, SUN2, TBC1D17, TMEM18, CNOT12, ZC3H3 (PMID 19363521)
- CLEC2B, DNAJC12, E2F6, FBXO41, GK, GMDS, GYPC, HMGCS1, HSDL2, INSIG1, MASP1, MRPS28, MSMO1, NDUFA7, PEX19, PIP4K2B, POLR3E, RAD17, RBM34, RECQL5, RTEL1, SGSM3, SLC29A2, SNX13, TRIM10, TRPM2 (PMID 19194470)
- CAPN3, FGFR1, GPR143, MITF, NFATC1, SNAI2 (PMID 17785578)
- CDKN2A, ESR2, HRAS, MYCNOS, RB1 (PMID 19027819)
- CDH2, SNAI2, VIM, WNT5A (PMID 30125549)
- BCL2, ERCC1, XPC (PMID 22082530)
- CCND1, LEF1, TCF7 (PMID 19387464)
- DNMT3A, DNMT3B, TRDMT1 (PMID 18676679)
- JAK3, TYK2 (PMID 24762999)
- MYC, NANOG (PMID 23300844)
- AHR (PMID 21515334)
- BUD23 (PMID 17621267)
- CDH11 (PMID 18025290)
- DNMT1 (PMID 16613325)
- ESR1 (PMID 17891453)
- FPR1 (PMID 19037090)
- HDAC2 (PMID 17908484)

Decitabine results in decreased methylation of promoter:
- CD164L2, GPER1, RIN1, SOX15, TLR4, TRIM54 (PMID 23300844)
- CDKN2B, CEBPA, DLK1, RAB13, TP73 (PMID 19194470)
- CDH1, CDKN2A, GSTP1, RASSF1 (PMID 16613325)
- CDH13, JAK2, NPM1, NPM2 (PMID 18055864)
- DKK1, SFRP1, SFRP2, SFRP5 (PMID 19387464)
- CXCL12, CXCL14, CXCL5 (PMID 20562917)
- ADAM33, ESR1 (PMID 34534549)
- APC, SCARA3 (PMID 18676679)
- BMP7, HOXD3 (PMID 19283074)
- CDKN1A, CLU (PMID 19234609)
- DAPK1, PHOX2B (PMID 17690560)
- MLH1, MSH2 (PMID 19032668)
- PTPN6, SOCS1 (PMID 19551406)
- AR (PMID 19235587)
- BCL2L11 (PMID 19403302)
- BIRC5 (PMID 19363521)
- BNIP3 (PMID 15942716)
- BTG3 (PMID 19221000)
- CASP8 (PMID 19440673)
- CDX2 (PMID 16990345)
- CIDEA (PMID 18033804)
- COL1A2 (PMID 19424577)
- CTAG1B (PMID 19030781)
- CYP1B1 (PMID 20631054)
- DPYD (PMID 17612628)
- EPHA1 (PMID 19277044)
- ESR2 (PMID 19331143)
- FBP1 (PMID 22039417)
- GADD45A (PMID 19190346)
- L1TD1 (PMID 19421002)
- LEP (PMID 17502362)
- MAGEA1 (PMID 17925555)
- MAL (PMID 19208741)
- MGMT (PMID 15703815)
- MIR34B (PMID 22113133)
- NQO1 (PMID 15763338)
- PLA2G2A (PMID 18953428)
- PMEPA1 (PMID 18174752)
- PTEN (PMID 21801466)
- RAP1GAP (PMID 19147557)
- RARB (PMID 16832676)
- ROS1 (PMID 19276365)
- SCGB3A1 (PMID 19442645)
- SNCA (PMID 23441691)
- SOX17 (PMID 18413743)
- TFPI2 (PMID 19435926)
- TP53 (PMID 19037090)
- WIF1 (PMID 21515334)
- XAF1 (PMID 17195906)
- YY2 (PMID 19026728)

Decitabine results in increased expression of protein:
- B2M, COX5B, HSPA9, SET, SOD2 (PMID 19294695)
- CSNK2A1, CSNK2A2, ETS1, NFKB1, SP1 (PMID 19027835)
- BBC3, BNIP3, XAF1 (PMID 19732952)
- CCNB1, CCND1, SFN (PMID 22534328)
- CD40, CD80, CD86 (PMID 19401350)
- CDH1, GSTP1, RASSF1 (PMID 16613325)
- CLU, CTNNB1, TGFB1 (PMID 19234609)
- CDKN1A, CDKN2A (PMID 12859993)
- IRF7, TNFRSF1B (PMID 19117987)
- MAGEA1, MLH1 (PMID 19259094)
- ADRA1D (PMID 17384146)
- APAF1 (PMID 19662370)
- AR (PMID 19235587)
- BAX (PMID 18636160)
- BCL2L11 (PMID 19403302)
- BIK (PMID 17064661)
- CASP8 (PMID 19214542)
- CLDN3 (PMID 17986852)
- CTAG1B (PMID 19030781)
- EPHA1 (PMID 19277044)
- GADD45A (PMID 19190346)
- GSTO1 (PMID 24998975)
- H2AX (PMID 17991895)
- HCK (PMID 17344919)
- HLA-G (PMID 17949227)
- HLCS (PMID 21641978)
- ICAM1 (PMID 17545540)
- IGFBP7 (PMID 18981723)
- JUP (PMID 16887905)
- KCNJ15 (PMID 39725264)
- LIN28A (PMID 26910839)
- PLA2G2A (PMID 18953428)
- PTPN6 (PMID 17343198)
- RAP1GAP (PMID 19147557)
- RARB (PMID 17961338)
- RRM2B (PMID 19010910)
- S100A2 (PMID 17785578)
- SFRP2 (PMID 29320940)
- SFRP5 (PMID 30125549)
- SLC25A1 (PMID 18706393)
- SLC31A1 (PMID 19470736)
- SOX17 (PMID 18413743)
- SPARC (PMID 19177197)
- TFAP2A (PMID 16204029)
- TNFSF10 (PMID 17283156)
- TP53 (PMID 15753979)
- VIM (PMID 18025290)
- ZNF671 (PMID 36436566)

Decitabine affects the methylation of gene:
- ACTN1, ALPP, APLP2, CCNB1, CHP1, CKS1B, CLTC, CYP1B1, DDOST, DFFB, EIF2AK2, EPHA2, FHL1, FOSL1, FSCN1, HSPA8, ICAM1, KDELR1, MAPKAPK2, MCM4, MCM5, MCM7, NFE2L1, NME2, PCNA, PKM, POLA1, PRDX6, PRKDC, PTPRK, RFC4, RPL22, RPL4, SLC16A1, SRI, TMEM11, TMSB4X, VEGFA, XRCC6 (PMID 17630775)
- S100A10, S100A11, S100A2, S100A3, S100A4, S100A6 (PMID 17579622)
- CTCFL, MAGEA1 (PMID 17957795)
- CDKN2B (PMID 17056112)
- ITGA1 (PMID 17669516)
- MIR9-1 (PMID 17948228)
- PDLIM4 (PMID 17634552)

Decitabine affects the methylation of promoter:
- ARHGAP29, ATM, BBC3, BNIP3L, CCNA1, CXCL10, CXCL9, ING1, JUNB, RUNX3 (PMID 17488656)
- AKAP12, CDKN2A, DLC1, HLTF (PMID 17571247)
- EFEMP1, RAMP2, ROBO1, TIMP3 (PMID 17671114)
- APC, SFRP1, SFRP5 (PMID 17882284)
- LATS1, LATS2 (PMID 17049657)
- ADRA1D (PMID 17384146)
- CABLES1 (PMID 17982127)
- CDH1 (PMID 18584348)
- CEBPA (PMID 17510391)
- CEBPD (PMID 17234736)
- CRABP1 (PMID 17438526)
- CYP19A1 (PMID 17662285)
- EP300 (PMID 17965222)
- FHIT (PMID 17019711)
- GLIPR1 (PMID 18030365)
- HCK (PMID 17344919)
- IKZF3 (PMID 18206652)
- IL7R (PMID 17442928)
- MLH1 (PMID 18069755)
- MTSS1 (PMID 16921485)
- NELL1 (PMID 17452981)
- NR5A1 (PMID 17519303)
- PRTFDC1 (PMID 17599052)
- PTPRG (PMID 17963294)
- PYCARD (PMID 17471463)
- RASSF1 (PMID 17526942)
- RECK (PMID 17443689)
- SFRP2 (PMID 17848950)
- SPI1 (PMID 17545613)
- SST (PMID 17999418)
- TERT (PMID 17267411)
- TNFRSF10A (PMID 17653094)
- WIF1 (PMID 17384664)

Decitabine results in decreased expression of protein:
- CLIC1, GAPDH, HNRNPA2B1, HSP90AA1, PPIA, PSMB4, RPLP0, TPM3, TPM4, TPT1 (PMID 19294695)
- CDH2, SNAI2, VIM, WNT5A (PMID 30125549)
- DNMT3A, DNMT3B (PMID 17991895)
- MGMT, TERT (PMID 18021753)
- MMP9, ZEB1 (PMID 29320940)
- STAT3, XIAP (PMID 19732952)
- BCL2 (PMID 18636160)
- BCL2L1 (PMID 19372550)
- BIRC5 (PMID 19363521)
- CDH11 (PMID 18025290)
- DNMT1 (PMID 17571247)
- ESR1 (PMID 17891453)
- FPR1 (PMID 19037090)
- MAP3K8 (PMID 17621267)
- MYC (PMID 17417771)
- PARP1 (PMID 32006662)

Decitabine affects the expression of protein:
- BIRC2, BIRC3, BIRC5, CFLAR (PMID 18636160)
- ABCG2 (PMID 16954373)
- CDKN2B (PMID 17056112)
- EPCAM (PMID 16624485)
- FYN (PMID 18337055)
- GJA1 (PMID 17306607)
- KRT8 (PMID 19294695)
- MAGEA9 (PMID 17290406)
- S100A2 (PMID 17200013)
- SEMG1 (PMID 18468680)
- TUBB3 (PMID 18497984)
- WWOX (PMID 17200365)

Decitabine results in decreased methylation of gene:
- GSTP1, RASSF1 (PMID 19840838)
- ALX4 (PMID 24037716)
- ATM (PMID 30990028)
- CDKN1A (PMID 27543423)
- CDKN2A (PMID 12859993)
- CDKN2B (PMID 17294728)
- LYZ (PMID 17000900)
- MAGEA1 (PMID 17686055)
- PARP1 (PMID 20123007)
- PTEN (PMID 21170675)
- SERPINB5 (PMID 18060631)

Decitabine affects the localization of protein modified form:
- ATM, ATR, BRCA1, CHEK1, MRE11, NBN, RAD51, TP53 (PMID 17991895)

Decitabine results in increased phosphorylation of protein:
- MAPK1, MAPK3 (PMID 19147557)
- AKT1 (PMID 21170675)
- CDK1 (PMID 19372550)
- CDKN2A (PMID 19732952)
- H2AX (PMID 19215824)
- TP53 (PMID 18636160)

Decitabine results in increased expression of mRNA alternative form:
- CDKN2A (PMID 17195906)
- EGFL7 (PMID 19116145)
- ERG (PMID 19108891)
- NR3C1 (PMID 17498915)
- PGR (PMID 16024066)

Decitabine affects the localization of protein:
- CTNNB1 (PMID 19387464)
- H2AX (PMID 17991895)
- RELA (PMID 19117987)
- TP53 (PMID 19037090)

Decitabine results in decreased activity of protein:
- AKT1 (PMID 17283156)
- MBD2 (PMID 19221000)
- TERT (PMID 18021753)

Decitabine results in increased activity of protein:
- ATR (PMID 17977830)
- CSNK2A1 (PMID 19027835)
- TP53 (PMID 30818834)

Decitabine results in increased cleavage of protein:
- CASP8, CASP9 (PMID 18636160)
- PARP1 (PMID 23300844)

Decitabine results in decreased methylation of protein:
- CDKN2A, XAF1 (PMID 19732952)
- H3-4 (PMID 18291368)

Decitabine results in increased expression of:
- CDKN1A (PMID 19422044)
- MLH1 (PMID 19080631)

Decitabine results in decreased methylation of:
- H3-4 (PMID 18676679)
- MLH1 (PMID 21875463)

Decitabine results in increased expression of protein alternative form:
- NR3C1 (PMID 17498915)
- PGR (PMID 16024066)

Decitabine results in decreased metabolism of gene:
- RARB, RBP1 (PMID 17079450)

Decitabine results in decreased localization of protein:
- CTNNB1 (PMID 21515334)

Decitabine results in decreased methylation of promoter alternative form:
- ERG (PMID 19108891)

Decitabine results in decreased stability of mRNA:
- ESR1 (PMID 17891453)

Decitabine affects the methylation of protein:
- H3-4 (PMID 15959780)

Decitabine results in increased expression of protein modified form:
- H4C16 (PMID 19221000)

Decitabine results in increased secretion of protein:
- IFNG (PMID 17545540)

Decitabine affects the methylation of exon:
- IGFBP7 (PMID 17334979)

Decitabine results in decreased expression of protein modified form:
- JAK2 (PMID 19379557)

Decitabine results in decreased expression of:
- LEPR (PMID 22560341)

Decitabine results in decreased expression of mRNA alternative form:
- NR3C1 (PMID 17498915)

Decitabine results in decreased expression of protein alternative form:
- NR3C1 (PMID 17498915)

Decitabine results in decreased phosphorylation of protein:
- RB1 (PMID 12859993)

Decitabine results in increased methylation of promoter:
- SFRP2 (PMID 29320940)

Decitabine results in decreased ubiquitination of protein:
- TP53 (PMID 17977830)

Decitabine results in increased acetylation of protein:
- TP53 (PMID 17977830)

Interactions in context:
- Decitabine inhibits the reaction [sodium arsenite results in decreased expression of ABCA1 mRNA] (PMID 31150806)
- Decitabine inhibits the reaction [sodium arsenite results in decreased expression of ABCA1 protein] (PMID 31150806)
- [Decitabine affects the methylation of ABCB1 gene] which affects the expression of ABCB1 mRNA (PMID 18673531, 18673531)
- [[Decitabine co-treated with trichostatin A] affects the methylation of ABCB1 gene] which affects the expression of ABCB1 mRNA (PMID 18673531, 18673531)
- Decitabine promotes the reaction [trichostatin A results in increased expression of ABCB1 mRNA] (PMID 27570640)
- Rifampin inhibits the reaction [Decitabine results in increased expression of ABCC3 mRNA] (PMID 23137910)
- Decitabine inhibits the reaction [HDAC1 protein binds to ABCG2 promoter] (PMID 16954373)
- Decitabine inhibits the reaction [SIN3A protein binds to ABCG2 promoter] (PMID 16954373)
- Decitabine inhibits the reaction [Smoke results in decreased expression of ABCG2 mRNA] (PMID 21095227)
- VHL protein promotes the reaction [Decitabine results in increased expression of ABCG2 mRNA] (PMID 16954373)
- VHL protein promotes the reaction [Decitabine results in increased expression of ABCG2 protein] (PMID 16954373)
- TP53 protein affects the reaction [Decitabine results in decreased expression of ABHD18 mRNA] (PMID 19363521)
- Decitabine inhibits the reaction [nickel monoxide results in increased expression of ACTA2 protein] (PMID 36066426)
- Decitabine inhibits the reaction [Smoke results in decreased expression of ACTRT3 mRNA] (PMID 21095227)
- [Decitabine affects the methylation of ADRA1D promoter] which affects the expression of ADRA1D mRNA (PMID 17384146, 17384146)
- Decitabine inhibits the reaction [Smoke results in decreased expression of AFF3 mRNA] (PMID 21095227)
- [Decitabine co-treated with Vorinostat] affects the expression of AGRN mRNA (PMID 17330099)
- [[Decitabine co-treated with trichostatin A] affects the methylation of AKAP12 promoter] which affects the expression of AKAP12 mRNA (PMID 18803327, 18803327)
- AKT1 protein inhibits the reaction [Decitabine results in increased expression of TNFSF10 protein] (PMID 17283156)
- Decitabine inhibits the reaction [sodium arsenite results in increased phosphorylation of AKT1 protein] (PMID 30191986)
- TP53 protein affects the reaction [Decitabine results in decreased expression of ALDH6A1 mRNA] (PMID 19363521)
- Decitabine inhibits the reaction [Smoke results in decreased expression of ALPP mRNA] (PMID 21095227)
